Pathway: 5-methoxycarbonylmethyl-2-thiouridine-tRNA biosynthesis
Organism: Saccharomyces cerevisiae (strain RM11-1a) (Baker's yeast)

Class: tRNA modification

Member: Cytoplasmic tRNA 2-thiolation protein 2, gene NCS2, UniProt B3LNX6
  Location: Cytoplasm
  Function: Plays a central role in 2-thiolation of mcm(5)S(2)U at tRNA wobble positions of tRNA(Lys), tRNA(Glu) and tRNA(Gln). May act by forming a heterodimer with NCS6 that ligates sulfur from thiocarboxylated URM1 onto the uridine of tRNAs at wobble position. Prior mcm(5) tRNA modification by the elongator complex is required for 2-thiolation. May also be involved in protein urmylation.
  Evidence for the pathway: by sequence model
Member: Cytoplasmic tRNA 2-thiolation protein 1, gene NCS6, UniProt B3LHQ7, EC 2.7.7.-
  Location: Cytoplasm. Mitochondrion
  Function: Plays a central role in 2-thiolation of mcm(5)S(2)U at tRNA wobble positions of tRNA(Lys), tRNA(Glu) and tRNA(Gln). Directly binds tRNAs and probably acts by catalyzing adenylation of tRNAs, an intermediate required for 2-thiolation. It is unclear whether it acts as a sulfurtransferase that transfers sulfur from thiocarboxylated URM1 onto the uridine of tRNAs at wobble position. Prior mcm(5) tRNA modification by the elongator complex is required for 2-thiolation. May also be involved in protein urmylation.
  Evidence for the pathway: by sequence model
Member: Adenylyltransferase and sulfurtransferase UBA4, gene UBA4, UniProt B3LSM6, EC 2.7.7.-, 2.8.1.-
  Cofactors: Zn(2+)
  Location: Cytoplasm, cytosol
  Function: Plays a central role in 2-thiolation of mcm(5)S(2)U at tRNA wobble positions of cytosolic tRNA(Lys), tRNA(Glu) and tRNA(Gln). Acts by mediating the C-terminal thiocarboxylation of sulfur carrier URM1. Its N-terminus first activates URM1 as acyl-adenylate (-COAMP), then the persulfide sulfur on the catalytic cysteine is transferred to URM1 to form thiocarboxylation (-COSH) of its C-terminus. The reaction probably involves hydrogen sulfide that is generated from the persulfide intermediate and that acts as a nucleophile towards URM1. Subsequently, a transient disulfide bond is formed. Does not use thiosulfate as sulfur donor; NFS1 probably acting as a sulfur donor for thiocarboxylation reactions. Prior mcm(5) tRNA modification by the elongator complex is required for 2-thiolation. May also be involved in protein urmylation.
  Evidence for the pathway: by sequence model
Member: Ubiquitin-related modifier 1, gene URM1, UniProt B3LTL7
  Location: Cytoplasm. Nucleus
  Function: Acts as a sulfur carrier required for 2-thiolation of mcm(5)S(2)U at tRNA wobble positions of cytosolic tRNA(Lys), tRNA(Glu) and tRNA(Gln). Serves as sulfur donor in tRNA 2-thiolation reaction by being thiocarboxylated (-COSH) at its C-terminus by the MOCS3 homolog UBA4. The sulfur is then transferred to tRNA to form 2-thiolation of mcm(5)S(2)U. Prior mcm(5) tRNA modification by the elongator complex is required for 2-thiolation. Also acts as a ubiquitin-like protein (UBL) that is covalently conjugated via an isopeptide bond to lysine residues of target proteins such as AHP1. The thiocarboxylated form serves as substrate for conjugation and oxidative stress specifically induces the formation of UBL-protein conjugates.
  Evidence for the pathway: by sequence model
